Curated chemical-gene interactions, Comparative Toxicogenomics Database
Organism: Rattus norvegicus

The compound results in decreased activity of protein:
- Nox1 (PMID 32738273)

Effects on cell and tissue processes:
- the compound inhibits the reaction [Lead results in increased NAD(P)H oxidase H2O2-forming activity], in Aorta, Myocytes, Smooth Muscle, Cells, Cultured (PMID 25596430)
- the compound inhibits the reaction [Cadmium Chloride promotes the reaction [Norepinephrine results in increased positive regulation of vasoconstriction]], in Mesenteric Arteries (PMID 32738273)
- the compound inhibits the reaction [Cadmium Chloride promotes the reaction [Phenylephrine results in increased positive regulation of vasoconstriction]], in Aorta (PMID 32738273)
- the compound inhibits the reaction [tributyltin promotes the reaction [Phenylephrine results in increased positive regulation of vasoconstriction]], in Mesenteric Arteries (PMID 26873547)

Compound: 2-acetylphenothiazine (MeSH C584787)
